Text mining of the figure suggests these Homo sapiens genes: TAM, IFNG, LAG3, NLRP3, CD4, CXCR4, CXCL12, STAT1, IL15RA, FOLR2

Caption: Interactions between TAMs and lymphoid cells in TME. (A) Crosstalk of TAMs and T cells: TAMs inhibit the infiltration of CD8+ T cells, and suppress CD8+ CTLs via the inhibitory B7-H4/B7S1 and PD-L1/PD-1 pathways. CD169+ TAMs can recruit Treg cells to suppress CTLs. On the other hand, M1 TAMs induce the recruitment of tissue-resident memory CD8+ T cells via CXCL9 and fatty acids. M1 TAMs promote the proliferation and cytotoxicity of CD8+ CTLs by upregulating granzyme-B, TNF-α and perforin, and downregulating PD-1, Tim-3 and Lag-3. In addition, TAMs epigenetically modulate tumor-infiltrating T cells into an IL-10high/IFN-γlow, PD-1high phenotype. TAMs drive the differentiation of Th2, Th17 and Treg cells, and inhibit the polarization of Th1 cells via NLRP3 signals. IL-15Rα+ TAMs reduce the infiltration of CD8+ T cells by expressing IL-15Rc, while FOLR2+ TAMs interact with CTLs and prime effector CD8+ T cells. Reciprocally, CD4+ Th1 and NK-T cells induce the polarization of M1 TAMs by secreting IFN-γ. CAR-T cells recruit peripheral F4/80lowLy-6C+ myeloid cells to the TME via secreting GM-CSF, and activate NO production and phagocytosis in F4/80high macrophages via secreting IFN-γ. In contrast, Treg cells support M2 TAMs. (B) Crosstalk of TAMs and B cells: CXCL12+ TAMs recruit PD-L1+ Breg cells via the CXCL12/CXCR4 axis. The M2 polarization of TAMs is promoted by B cell-derived GABA, Breg cell-secreted TGF-β, and B1 cell-derived IL-10 and TRIF/STAT1 pathway. Meanwhile, B cell-derived anti-tumor antibodies bind TAMs' Fc receptors to induce ADCC towards tumor cells. (C) Crosstalk of TAMs and ILCs: TAMs induce ILC3 to produce IL-22 via secreting IL-7, thereby promoting tumor development. M1 TAMs promote the proliferation of ILC3s via secreting IL-23. TAMs inhibit the function of NK cells by TGF-β-dependent mechanisms. MACRO+ TAMs suppress tumoricidal NK cells. Reciprocally, ILC1s, ILC3s and NK cells drive M1 TAM polarization, while ILC2s drive M2 TAM polarization
Paper: Focusing on the interplay between tumor-associated macrophages and tumor microenvironment: from mechanism to intervention. Hancheng Wu, et al. Theranostics. 2025;15(15). PMC12315823, F6
Pathway figure: Interactions between TAMs and lymphoid cells in TME
